Ortholog: energy-converting hydrogenase A subunit E
KEGG ortholog K14096
Symbol: ehaE

Functional classification:
  KEGG Orthology (KO) > Not Included in Pathway or Brite > Unclassified: metabolism > Energy metabolism

Cross-references:
  COG: COG4038

References:
  Thauer RK et al. Methanogenic archaea: ecologically relevant differences in energy conservation. Nat Rev Microbiol 6:579-91 (2008) doi:10.1038/nrmicro1931
  Tersteegen A and Hedderich R. Methanobacterium thermoautotrophicum encodes two multisubunit membrane-bound [NiFe] hydrogenases. Transcription of the operons and sequence analysis of the deduced proteins. Eur J Biochem 264:930-43 (1999) doi:10.1046/j.1432-1327.1999.00692.x
  Anderson I et al. Genomic characterization of methanomicrobiales reveals three classes of methanogens. PLoS One 4:e5797 (2009) doi:10.1371/journal.pone.0005797
